Receptor: Cckar
Organism: Mus musculus
Protein name: Cholecystokinin receptor type A

Ligands in cell-cell communication lists:
1. Cck (Cholecystokinin): listed by Baccin 2020, CellChatDB v2, CellTalkDB, ConnectomeDB2025, LIANA mouse consensus, NicheNet v1, OmniPath ligrecextra, Skelly 2018; CCK signalling; secreted signaling; KEGG: mmu04080; inferred from the human pair; stimulation; secreted ligand; curators' verdict: not expressed; PMID 10368033, 10400673, 10595537, 11300760, 9006937, 9603948, 35672283, 34086670
2. Gast (Gastrin): listed by NicheNet v1, OmniPath ligrecextra
3. Ripk2 (Receptor-interacting serine/threonine-protein kinase 2): listed by Cain 2020, Yuzwa 2016
4. Agt (Angiotensinogen): listed by NicheNet v1; predicted
5. Anxa1 (Annexin A1): listed by NicheNet v1; predicted
6. App (Amyloid-beta precursor protein): listed by NicheNet v1; predicted
7. Avp (Vasopressin-neurophysin 2-copeptin): listed by NicheNet v1; predicted
8. Edn1 (Endothelin-1): listed by NicheNet v1; predicted
9. Edn2 (Endothelin-2): listed by NicheNet v1; predicted
10. Edn3 (Endothelin-3): listed by NicheNet v1; predicted
11. F2 (Prothrombin): listed by NicheNet v1; predicted
12. Gcg (Pro-glucagon): listed by NicheNet v1; predicted
13. Ghrl (Appetite-regulating hormone): listed by NicheNet v1; predicted
14. Gnrh1 (Progonadoliberin-1): listed by NicheNet v1; predicted
15. Grp (Gastrin-releasing peptide): listed by NicheNet v1; predicted
16. Hcrt (Hypocretin neuropeptide precursor): listed by NicheNet v1; predicted
17. Kiss1 (Metastasis-suppressor KiSS-1): listed by NicheNet v1; predicted
18. Kng1 (Kininogen-1): listed by NicheNet v1; predicted
19. Nmb (Neuromedin-B): listed by NicheNet v1; predicted
20. Nms (Neuromedin-S): listed by NicheNet v1; predicted
21. Nmu (Neuromedin-U): listed by NicheNet v1; predicted
22. Npff (Pro-FMRFamide-related neuropeptide FF): listed by NicheNet v1; predicted
23. Nps (Neuropeptide S): listed by NicheNet v1; predicted
24. Nts (Neurotensin/neuromedin N): listed by NicheNet v1; predicted
25. Oxt (Oxytocin-neurophysin 1): listed by NicheNet v1; predicted
26. Pmch (Pro-MCH): listed by NicheNet v1; predicted
27. Prok1 (Prokineticin-1): listed by NicheNet v1; predicted
28. Prok2 (Prokineticin-2): listed by NicheNet v1; predicted
29. Qrfp (Orexigenic neuropeptide QRFP): listed by NicheNet v1; predicted
30. Saa1 (Serum amyloid A-1 protein): listed by NicheNet v1; predicted
31. Tac1 (Protachykinin-1): listed by NicheNet v1; predicted
32. Tac2: listed by NicheNet v1; predicted
33. Trh (Pro-thyrotropin-releasing hormone): listed by NicheNet v1; predicted
34. Uts2 (Urotensin-2): listed by NicheNet v1; predicted
35. Uts2b (Urotensin-2B): listed by NicheNet v1; predicted
36. Xcl1 (Lymphotactin): listed by NicheNet v1; predicted